Pathway: UDP-N-acetyl-alpha-D-glucosamine biosynthesis
Organism: Streptococcus pneumoniae (strain Taiwan19F-14)

Class: Nucleotide-sugar biosynthesis

Sub-pathway: N-acetyl-alpha-D-glucosamine 1-phosphate from alpha-D-glucosamine 6-phosphate (route II)
Step 2 of 2: Bifunctional protein GlmU, gene glmU (SPT_1216), UniProt C1CRR4, EC 2.7.7.23, 2.3.1.157
  alpha-D-glucosamine 1-phosphate + acetyl-CoA = N-acetyl-alpha-D-glucosamine 1-phosphate + CoA + H(+) [RHEA:13725]
  N-acetyl-alpha-D-glucosamine 1-phosphate + UTP + H(+) = UDP-N-acetyl-alpha-D-glucosamine + diphosphate [RHEA:13509]
  Cofactors: Mg(2+)
  Location: Cytoplasm
  Function: Catalyzes the last two sequential reactions in the de novo biosynthetic pathway for UDP-N-acetylglucosamine (UDP-GlcNAc). The C-terminal domain catalyzes the transfer of acetyl group from acetyl coenzyme A to glucosamine-1-phosphate (GlcN-1-P) to produce N-acetylglucosamine-1-phosphate (GlcNAc-1-P), which is converted into UDP-GlcNAc by the transfer of uridine 5-monophosphate (from uridine 5-triphosphate), a reaction catalyzed by the N-terminal domain.
  Evidence for the pathway: by sequence model

Sub-pathway: UDP-N-acetyl-alpha-D-glucosamine from N-acetyl-alpha-D-glucosamine 1-phosphate
Step 1 of 1: Bifunctional protein GlmU, gene glmU (SPT_1216), UniProt C1CRR4, EC 2.7.7.23, 2.3.1.157
  alpha-D-glucosamine 1-phosphate + acetyl-CoA = N-acetyl-alpha-D-glucosamine 1-phosphate + CoA + H(+) [RHEA:13725]
  N-acetyl-alpha-D-glucosamine 1-phosphate + UTP + H(+) = UDP-N-acetyl-alpha-D-glucosamine + diphosphate [RHEA:13509]
  Cofactors: Mg(2+)
  Location: Cytoplasm
  Evidence for the pathway: by sequence model
